One subsystem of Bordbar2011_HumanErythrocyte_MetabolicNetwork (BioModels MODEL1106080000), a genome-scale metabolic model of Homo sapiens: 4 reactions and 3 genes.

reaction | equation | compartment | EC | gene rule | PMID
malic enzyme (NADP) | L-Malate + NADP+ -> CO2 + NADPH + Pyruvate | cytoplasm | 1.1.1.40 | Me1.1 | -
methylglyoxal synthase | Dihydroxyacetone phosphate -> Methylglyoxal + Phosphate | cytoplasm | 4.2.3.3 | - | -
lactoylglutathione lyase | Reduced glutathione + Methylglyoxal -> (R)-S-Lactoylglutathione | cytoplasm | 4.4.1.5 | Glo1.1 | -
hydroxyacylglutathione hydrolase | H2O + (R)-S-Lactoylglutathione -> Reduced glutathione + H+ + D-Lactate | cytoplasm | 3.1.2.6 | Hagh.1 | -

Subsystem: Pyruvate Metabolism